Organism: Streptococcus gallolyticus UCN34
Source: RegPrecise 3
Regulator type: RNA regulatory element
Size: 1 genes in 1 operons
Method: comparative genomics reconstruction; positions are relative to the first gene's start codon

Regulated operons:
- queT. Element: GTGCTATACTTTTAA... at -115 (score 72.4). Genes: queT (GALLO_0778): Substrate-specific component QueT (COG4708) of predicted queuosine-regulated ECF transporter.

Regulon: preQ1-II regulon
Biological process: Queuosine biosynthesis
Effector: Pre-queuosine
Regulator family: RF01054
Regulog: preQ1-II - Streptococcaceae
